Data on one enzyme class from the literature (BRENDA) (part 4 of 4)
Natural substrates and products in Cylindrocarpon didymum M-1: choline + O2 -> betaine aldehyde + H2O2 [Tani 1977, Yamada 1979, Mori 1981, Pocard 1997]; betaine aldehyde + O2 + H2O -> betaine + H2O2 [Yamada 1979]
Substrates and products in Cylindrocarpon didymum M-1: monoethanolamine + O2 -> aminoacetaldehyde + H2O2 [Yamada 1979]; N,N-dimethylaminoethanol + O2 -> (dimethylamino)acetaldehyde + H2O2 [Yamada 1979]; triethanolamine + O2 -> ? [Yamada 1979]
Natural substrates and products in Fusarium oxysporum V2: betaine aldehyde + O2 + H2O -> betaine + H2O2 (half-reaction) [Enokibara 2012]; choline + 2 O2 + H2O -> betaine + 2 H2O2 [Enokibara 2012]; choline + O2 -> betaine aldehyde + H2O2 (half-reaction) [Enokibara 2012]; the enzyme shows activity with trimethylamino alcohols and dimethylamino alcohols, but the Km increases with the number of methyl groups on the ammonium head group. N-replaced choline analogues as substrates lead to decreased maximum reaction velocities. The enzyme from Fusarium oxysporum shows a high affinity for choline and betaine aldehyde [Enokibara 2012]
Substrates and products in Fusarium oxysporum V2: no activity with betaine, monoethanolamine, triethanolamine, dimethylamino-1-butanol, N,N-dimethylglycine methylester, beta-methylcholine, L-carnitine, propanol, ethanol, and methanol [Enokibara 2012]
Natural substrates and products in Glutamicibacter nicotianae DSM Z-ID 96-878: choline + 2 O2 + H2O2 -> betaine + 2 H2O2 [Ribitsch 2010]
Substrates and products in Glutamicibacter nicotianae DSM Z-ID 96-878: Phe351 is positioned right in the active site of An_CodA and very likely interacts with the bound substrate [Ribitsch 2010]; tris-(2-hydroxyethyl)-methylammonium methylsulfate + 2 O2 + H2O2 -> ? + 2 H2O2 [Ribitsch 2010]
Natural substrates and products in Sinorhizobium meliloti: choline + O2 -> betaine aldehyde + H2O2 [Pocard 1997]
Cloning in Sinorhizobium meliloti: cloning of Sinorhizobium meliloti bet genes, Tn5 mutant LtS23-1020 is completed by plasmid pCHO34 [Pocard 1997]
Natural substrates and products in Achromobacter cholinophagum: choline + O2 -> betaine aldehyde + H2O2 [Tani 1977]
Natural substrates and products in Sinorhizobium meliloti 102F34: choline + O2 -> betaine aldehyde + H2O2 [Pocard 1997]
Natural substrates and products in Arthrobacter globiformis ATCC 8010: choline + 2 O2 + H2O -> betaine + 2 H2O2 [Gannavaram 2013]

Enzyme: EC 1.1.3.17: choline oxidase.
Protein in Cylindrocarpon didymum M-1: M-1 [Tani 1977, Yamada 1979, Mori 1981, Pocard 1997]
Protein in Fusarium oxysporum V2: studied in [Enokibara 2012]
Protein in Glutamicibacter nicotianae DSM Z-ID 96-878: gene codA [Ribitsch 2010]
Protein in Sinorhizobium meliloti: 102F34 [Pocard 1997]
Protein in Achromobacter cholinophagum: studied in [Tani 1977]
Protein in Sinorhizobium meliloti 102F34: 102F34 [Pocard 1997]
Protein in Arthrobacter globiformis ATCC 8010: studied in [Gannavaram 2013]

References:
[Tani 1977] Tani, Y.; Mori, N.; Ogata, K. A new fungal enzyme, choline oxidase (1977), Agric. Biol. Chem., 41, 1101-1102.
[Yamada 1979] Yamada, H.; Mori, N.; Tani, Y. Properties of choline oxidase of cylindrocarpon didymum M-1 (1979), Agric. Biol. Chem., 43, 2173-2177.
[Mori 1981] Mori, N.; Tani, Y.; Yamada, H.; Hayashi, R. Covalently bound flavin as prosthetic group of choline oxidase (1981), Agric. Biol. Chem., 45, 539-540.
[Pocard 1997] Pocard, J.A.; Vincent, N.; Boncompagni, E.; Tombras Smith, L.; Poggi, M.C.; Le Rudulier, D. Molecular characterization of the bet genes encoding glycine betaine synthesis in Sinorhizobium meliloti 102F34 (1997), Microbiology, 143, 1369-1379.
[Ribitsch 2010] Ribitsch, D.; Winkler, S.; Gruber, K.; Karl, W.; Wehrschuetz-Sigl, E.; Eiteljoerg, I.; Schratl, P.; Remler, P.; Stehr, R.; Bessler, C.; Mussmann, N.; Sauter, K.; Maurer, K.H.; Schwab, H. Engineering of choline oxidase from Arthrobacter nicotianae for potential use as biological bleach in detergents (2010), Appl. Microbiol. Biotechnol., 87, 1743-1752.
[Gannavaram 2013] Gannavaram, S.; Gadda, G. Relative timing of hydrogen and proton transfers in the reaction of flavin oxidation catalyzed by choline oxidase (2013), Biochemistry, 52, 1221-1226.
[Enokibara 2012] Enokibara, S. Purification and characterization of an alkaliphilic choline oxidase of Fusarium oxysporum (2012), Biosci. Biotechnol. Biochem., 76, 2219-2224.